Tetracycline biosynthesis (pathway)

ModelSEED model template for Gram-positive bacteria, version 7. Each reaction is followed by the functional roles that bring it into a model.

NADPH + O2 + H+ + Anhydrotetracycline => H2O + NADP + 12-Dehydrotetracycline (rxn02851; conditional)
NADPH + 12-Dehydrotetracycline <=> NADP + Tetracycline (rxn03758; gapfilling)
NADPH + O2 + H+ + 6-Methylpretetramide => H2O + NADP + 4-Hydroxy-6-methylpretetramide (rxn14053; gapfilling)